Reaction: UDPglucose + Sinapate <-> UDP + 1-Sinapoyl-D-glucose (SABIO-RK)
MetaNetX Reaction: MNXR173032

Arabidopsis thaliana: sinapate 1-glucosyltransferase (EC 2.4.1.120).
  - Sinapate + UDPglucose => UDP + 1-Sinapoyl-D-glucose; rate law Michaelis-Menten; recombinant; pH 6, 20 °C; concentration(unknown compound) 0.001 mg/ml, concentration(Sinapate) 0 to 0.001 M, Vmax 6.39e-06 katal g^-1, Km(Sinapate) 0.00058 M, concentration(UDPglucose) 0.01 M
  - UDPglucose + Sinapate => 1-Sinapoyl-D-glucose + UDP; rate law Michaelis-Menten; recombinant; pH 6, 20 °C; concentration(Sinapate) 0 to 0.001 M, concentration(unknown compound) 0.001 mg/ml, Vmax 1.344e-05 katal g^-1, concentration(UDPglucose) 0.01 M, Km(Sinapate) 0.00025 M
  - UDPglucose + Sinapate => 1-Sinapoyl-D-glucose + UDP; rate law Michaelis-Menten; recombinant; pH 6, 20 °C; Km(Sinapate) 0.00081 M, concentration(unknown compound) 0.001 mg/ml, Vmax 1.175e-05 katal g^-1, concentration(Sinapate) 0 to 0.001 M, concentration(UDPglucose) 0.01 M
Also curated for: Arabidopsis thaliana EC 2.4.1.120 sinapate 1-glucosyltransferase (PMID 11042211).